Organism: Coxiella burnetii (strain CbuK_Q154) (Coxiella burnetii (strain Q154))

Sub-pathway: protoheme from protoporphyrin-IX
Step 1 of 1: Ferrochelatase, gene hemH (CbuK_1987), UniProt B6J5R6, EC 4.98.1.1
  heme b + 2 H(+) = protoporphyrin IX + Fe(2+) [RHEA:22584]
  Location: Cytoplasm
  Function: Catalyzes the ferrous insertion into protoporphyrin IX.
  Evidence for the pathway: by sequence model

Pathway: protoheme biosynthesis (porphyrin-containing compound metabolism) in Coxiella burnetii (strain CbuK_Q154) (Coxiella burnetii (strain Q154)).
